caffeic acid
Equus caballus, Comparative Toxicogenomics Database, MeSH C040048

Effects on cell and tissue processes:
- caffeic acid inhibits the reaction [Tetradecanoylphorbol Acetate results in increased reactive oxygen species metabolic process], in Neutrophils (PMID 24060682)
